retinyl-palmitate palmitohydrolase
KEGG reaction R02368

Equation:
Retinyl palmitate + H2O <=> Retinol + Hexadecanoic acid

Compounds:
  H2O (C00001, H2O)
  Hexadecanoic acid (C00249, C16H32O2)
  Retinol (C00473, C20H30O)
  Retinyl palmitate (C02588, C36H60O2)

Substrate-product pairs:
  Hexadecanoic acid / Retinyl palmitate (RC00020)
  Retinol / Retinyl palmitate (RC00041)

Pathways:
  Retinol metabolism (map00830)
  Metabolic pathways (map01100)

Enzymes:
  (EC 3.1.1.-)

Orthologs:
  patatin-like phospholipase domain-containing protein 4 (PNPLA4, K11157): human PNPLA4

Cross-references:
  RHEA: 13936
